AR-TCF4 complex
Homo sapiens, CORUM

TCF4 (T cell factor 4) interacts with the androgen receptor (AR) DNA-binding-domain and functions as a corepressor for the AR. TCF4 repression of AR activity is independent of beta-Catenin. Formation of the AR-TCF4 complex is markedly diminished in the absence of AR agonist DHT.

Functions: nucleus; regulation of DNA-templated transcription; response to testosterone; cellular response to steroid hormone stimulus
Drugs: Using co-immunoprecipitation and luciferase reporter gene experiments in CV-1 cells, it was shown that (the non-FDA approved drug) dihydrotestosterone (DHT) increases the formation and activity of the AR-TCF4 complex (PMID: 12799378). However, TCF4 markedly represses AR transcriptional activity on a reporter gene regulated by an androgen-dependent prostate-specific antigen (PSA) promoter/enhancer.
Cell line: CV-1 cells
Purification: coimmunoprecipitation; gst pull down
Reference: PMID 12799378

Subunits (2):
- TCF4 (transcription factor 4): Transcription factor 4
- AR (androgen receptor): Androgen receptor
